Proline catabolic process (Mouse)
Organism: Mus musculus
Type: Gene Ontology causal activity model

Steps, upstream to downstream:
1. proline dehydrogenase activity, enabled by Prodh [mutant phenotype: PMID 1008803]
   FAD(3-) + L-proline zwitterion => hydron + (S)-1-pyrroline-5-carboxylate + FADH2(2-)
   occurs in: mitochondrial inner membrane [PMID 1008803, PMID 26660760, PMID 4655832]
   part of: L-proline catabolic process (primary output L-glutamate(1-); primary input L-proline zwitterion) [PMID 10192398, PMID 27705802]
   is constitutively upstream of step 2 (Aldh4a1 L-glutamate gamma-semialdehyde dehydrogenase (NAD+) activity)
2. L-glutamate gamma-semialdehyde dehydrogenase (NAD+) activity, enabled by Aldh4a1 [direct assay: PMID 23928095]
   water + NAD(1-) + L-glutamic 5-semialdehyde zwitterion => hydron + L-glutamate(1-) + NADH(2-)
   occurs in: mitochondrial matrix [PMID 40355545]
   part of: L-proline catabolic process (primary output L-glutamate(1-); primary input L-proline zwitterion) [PMID 36223657]
   small-molecule inhibitor (-): glyoxylate [PMID 23928095]; succinate(2-) [PMID 23928095]; L-glutamate(1-) [PMID 23928095]; glutarate(2-) [PMID 23928095]

Gene products: Aldh4a1, Prodh